Pigw, phosphatidylinositol glycan anchor biosynthesis, class W (Mus musculus)
============================================================

Lipid-related gene in the LIPID MAPS Proteome Database (LMP000954). Gene ID 70325. UniProt Q8C398.

Synonyms: 2610044A17Rik; Gwt1
Map Location: 11 11 B5
Function: Probable acetyltransferase, which acetylates the inositol ring of phosphatidylinositol during biosynthesis of GPI- anchor.
Pathway: Glycolipid biosynthesis; glycosylphosphatidylinositol- anchor biosynthesis.
Similarity: Belongs to the PIGW family.
Subcellular Location: Endoplasmic reticulum membrane ; Multi-pass membrane protein .
GO function: transferase activity, transferring acyl groups (IEA)
GO process: GPI anchor biosynthetic process (IEA)
GO component: endoplasmic reticulum membrane (IEA); integral component of membrane (IEA)
Domains: GWT1